ELP1
Type: protein
Organism: Homo sapiens
Identifier: O95163
Protein name: Elongator complex protein 1

Targets:
- ELP1 up-regulates MAPK8 (indirect). PMID 12058026
- ELP1 is a component of Elongator complex (complex). PMID 28601220